Reactions and enzymes of one metabolic pathway
1. dimethylallyl diphosphate + (R)-benzodiazepinedione = aszonalenin + diphosphate
   enzyme:  (EC 2.5.1); dimethylallyltranstransferase (EC 2.5.1.1) [Homo sapiens FDPS, GGPS1; Mus musculus Fdps, Ggps1; Saccharomyces cerevisiae S288C ERG20, BTS1; Arabidopsis thaliana FPS1, FPS2, GGPPS1, GGPPS2, GGPP3, GGPP4, GGPP6, At2g18620, At3g14510, GGPPS9, At3g20160, At3g29430]
   note: natural substrates
   ids: MetaCyc RXN-15668; BRENDA BS437398
2. aszonalenin + acetyl-CoA = acetylaszonalenin + coenzyme A
   enzyme:  (EC 2.3.1)
   note: natural substrates
   ids: MetaCyc RXN-15669
3. ATP + anthranilate + H+ = anthraniloyl-adenylate + diphosphate
   enzyme: no enzyme assigned
   note: natural substrates
   ids: MetaCyc RXN-23389
4. anthraniloyl-[AnaPS NRPS] + L-tryptophan = (R)-benzodiazepinedione + [aryl-carrier-protein] domain within AnaPS NRPS + H2O
   enzyme: no enzyme assigned
   note: natural substrates, protein
   ids: MetaCyc RXN-23391
5. anthraniloyl-adenylate + [aryl-carrier-protein] domain within AnaPS NRPS = anthraniloyl-[AnaPS NRPS] + AMP + H+
   enzyme: no enzyme assigned
   note: natural substrates, protein
   ids: MetaCyc RXN-23390
Gene names in square brackets are Swiss-Prot proteins with that EC number.

Pathway: acetylaszonalenin biosynthesis (MetaCyc pathway; reactions matched in BKMS-react)